EC 7.6.2.1: P-type phospholipid transporter (BRENDA) (part 7 of 9)
Reaction: ATP + H2O + phospholipid [side 1] = ADP + phosphate + phospholipid [side 2]

Post-translational modification:
- glycoprotein (analysis of glycosylation of ABCB4, cleavage by endoglycosidase H or peptide N-glycosidase F, overview); Homo sapiens [Morita 2007]
- lipoprotein (PLSCR contains a palmitoylation motif as the site of palmitoylation by a thioester linkage to the sulfhydryl groups of cysteines that regulates its trafficking either to nucleus or to the plasma membrane); Caenorhabditis elegans [Sahu 2007]
- lipoprotein (PLSCR1 contains a palmitoylation motif as the site of palmitoylation by a thioester linkage to the sulfhydryl groups of cysteines that regulates its trafficking either to nucleus or to the plasma membrane); Mus musculus [Sahu 2007]
- lipoprotein (PLSCR1 contains the cysteine rich palmitoylation motif [184CCCPCC189]. This sequence is the site of palmitoylation by a thioester linkage to the sulfhydryl groups of cysteines that regulates its trafficking either to nucleus or to the plasma membrane); Homo sapiens [Sahu 2007]
- lipoprotein (PLSCR2 contains the cysteine rich palmitoylation motif [184CCCPCC189], this sequence is the site of palmitoylation by a thioester linkage to the sulfhydryl groups of cysteines that regulates its trafficking either to nucleus or to the plasma membrane); Homo sapiens [Sahu 2007]
- lipoprotein (PLSCR3 contains a palmitoylation motif as the site of palmitoylation by a thioester linkage to the sulfhydryl groups of cysteines that regulates its trafficking either to nucleus or to the plasma membrane); Homo sapiens [Sahu 2007]
- lipoprotein (PLSCR4 contains a palmitoylation motif as the site of palmitoylation by a thioester linkage to the sulfhydryl groups of cysteines that regulates its trafficking either to nucleus or to the plasma membrane); Mus musculus, Homo sapiens [Sahu 2007]
- phosphoprotein (PLSCR1 is phosphorylated by PKCdelta at Thr-161 during PKC-delta induced apoptosis); Homo sapiens [Sahu 2007]
- phosphoprotein (PLSCR3 is phosphorylated by PKCdelta at Thr-21 during PKC-delta induced apoptosis); Homo sapiens [Sahu 2007]
- phosphoprotein (the enzyme undergoes phosphorylation on the serine residue within a CaMKII target motif); Bos taurus [Chalat 2017]

Variants:
- a conditional allele that inactivates Drs2p phospholipid translocase activity disrupts its own transport in this AP-1 pathway, missorting of Drs2p to the plasma membrane of AP-1 mutants, cell surface accumulation of GFP-Drs2p is less pronounced in apm1DELTA and nearly absent in apm2DELTA cells treated with latrunculin A, overview; Saccharomyces cerevisiae [Liu 2008b]
- a disruption of PLSCR3 gene diminishes the translocation of CL from inner membrane to the outer membrane in cultured HeLa cells, and also decreases their sensitivity to UV and t-Bid induced apoptosis; Homo sapiens [Sahu 2007]
- a gene disruption mutation leads to mental retardation and severe hypotonia; Homo sapiens [Onat 2013]
- construction of a chimeric ATP9 protein by replacement of the N-terminal cytoplasmic region of ATP9A with the corresponding region of ATP9B, the mutant chimera is localized exclusively to the Golgi apparatus. The mutant ATP9B(53-126) construct retains the ability to localize to the Golgi; Homo sapiens [Takatsu 2011]
- construction of deletion mutants of phosphilipid translocases and CDC50 proteins, phenotypes, detailed overview; Saccharomyces cerevisiae [Furuta 2007]
- construction of two deletion null mutants of scrm-1, mutants tm698 and tm805, which show more cell corpse than the wild-type embryos and a defect in cell corps engulfment, the average cell corpse duration in mutant scrm-1 tm698 is 55 min, in mutant scrm-1 tm805 57 in, and in wild-type embryos 33 min. The mutants also show highly decreased externalization of phosphatidylserine on the surface of apoptotic germ cells, phenotypes, overview; Caenorhabditis elegans [Wang 2007]
- construction of yeast knockout strains lacking Drs2p and/or Drf1p activity, the pan1-20 temperature-sensitive mutant is constitutively defective for Ub-dependent endocytosis but is not defective for NPFXD-dependent endocytosis at the permissive growth temperature. To sustain viability of pan1-20, Drs2p must be endocytosed through the NPFXD/Sla1p pathway; Saccharomyces cerevisiae [Liu 2007]
- deletion mutants of drs2 and cdc50, DELTAdrs2 and DELTAcdc50, exhibit a clathrin-deficient phenotype with delayed transport of carboxypeptidase Y to the vacuole, mislocation of resident TGN enzymes and the accumulation of aberrant membrane structures, the mutations cause a loss in plasma membrane phosphatidylserine asymmetry leading to disruption of protein trafficking, phenotypes, overview; Saccharomyces cerevisiae [Chen 2006]
- downregulation of PLS3 in HeLa cells by siRNA; Homo sapiens [Liu 2008a]
- generation of chimeras between isoforms Drs2 and Dnf1 by swapping of transmembrane domains. The mechanistic coupling of the entry and the exit gates seems to be conserved for Drs2. The residues that determine headgroup specificity for phospholipid transport cluster at two interfacial regions flanking transmembrane segments 1-4 and lie outside of the canonical substrate binding site operating in cation pumps. Two substrate-selecting gates act sequentially on opposite sides of the membrane: an entry gate, where phospholipid is initially selected from the extracellular leaflet, and an exit gate at the cytosolic leaflet. The entry and exit gates act cooperatively but imperfectly For example, the entry gate QQ to GA mutation causes a specific loss of phosphatidylserine asymmetry that can be restored by the N445S exit gate mutation; Saccharomyces cerevisiae [Baldridge 2013]
- generation of chimeras between isoforms Drs2 and Dnf1 by swapping of transmembrane domains. Within the entry gate, residues specifically involved in the phosphatidylcholine preference of Dnf1 are Ile234, Phe235, Pro240, Gly241, Tyr575, Glu586, Phe587, Gly588, and Ile590, and involved in suppression of phosphatidylserine recognition are Gly230, Ala231, and K578. Within the exit gate, residues responsible for phosphatidylcholine preference are Ile545 and Glu622 and for suppression of phosphatidylserine transport are Tyr618, Asn550, Val621, and Glu622; Saccharomyces cerevisiae [Baldridge 2013]
- knock-out of the tat-1 gene results in abolishes phosphatidylserine exposure on apoptotic cells and reduced efficiency of cell-corps clearance during embryonic development and in the hermaphrodite germ line, overview; Caenorhabditis elegans [Zuellig 2007]
- lem3 mutants are not affected in Lem3p-Dnf1p complex formation, but show a synthetic growth defect with the null mutation CDC50, overview; Saccharomyces cerevisiae [Noji 2006]
- loss of P4 ATPases Drs2p and Dnf3p disrupts aminophospholipid transport and asymmetry in yeast post-Golgi secretory vesicles, removal of P4 ATPases Dnf1p and Dnf2p from budding yeast abolishes inward translocation of 6-[(7-nitrobenz-2-oxa-1,3-diazol-4-yl)aminocaproyl] (NBD)-labeled phosphatidylserine, phosphatidylethanolamine, and phosphatidylcholine across the plasma membrane and causes cell surface exposure of endogenous phosphatidylethanolamine, overview; Saccharomyces cerevisiae [Alder-Baerens 2006]
- mutations in isozyme ATP8B1 cause progressive familial intrahepatic cholestasis type 1 and benign recurrent intrahepatic cholestasis type 1, overview; Homo sapiens [Regev 2007]
- phenotypic and genetic analyses of multiple itb2 alleles, including the T-DNA insertion alleles, shows that the loss of ITB2/ALA3 function leads to aberrant trichome expansion, reduced primary root growth and longer root hairs, but has no effect on plant growth, phenotype, overview; Arabidopsis thaliana [Zhang 2009]
- simultaneous inactivation of Dnf2p and Dnf1p abolishes the ATP-dependent influx of phosphatidylserine and phosphatidylethanolamine into the cell; Saccharomyces cerevisiae [Devaux 2006]
- A270T (mutant and wild-type enzymes have similar activities at 30°C, but the mutant activity is decreased significant at 42°C); Escherichia coli [Doerrler 2002]
- D256E (the mutant shows reduced activity with phosphatidylcholine, increased activity with phosphatidylserine, and increased activity with sphingomyelin compared to the wild type enzyme); Saccharomyces cerevisiae [Roland 2016b]
- E123A (the mutant shows about 80% of wild type activity); Bos taurus [Vestergaard 2015]
- E126A (the mutant shows about 10% of wild type activity. The mutation leads to reduced glycosylation of the accessory subunit CDC50A); Bos taurus [Vestergaard 2015]
- E181Q (the mutant shows strongly reduced activity compared to the wild type enzyme); Mus musculus [Wang 2018]
- E186Q (inactive); Mus musculus [Wang 2018]
- E198Q (inactive); Bos taurus [Vestergaard 2015]
- E203Q (the mutant lacks ATPase activity); Homo sapiens [Takada 2018]
- E371Q (affinity to phosphatidylserine similar to wild-type); Bos taurus [Vestergaard 2014]
- F213S (the mutant shows increased activity with phosphatidylcholine, phosphatidylserine, and sphingomyelin compared to the wild type enzyme); Saccharomyces cerevisiae [Roland 2016b]
- F258V (site-directed mutagenesis, mutation of the calcium binding motif abolishes the lipid flip-flop activity of PLS3, a dominant negative mutant of PLS3, expression of the PLS3(F258V) mutant in HEK-293 cells results in a phenotype still consistent with low PLS3 activity despite the presence of normal PLS3 in these cells due to spontaneous rate of flip-flop); Homo sapiens [Liu 2008a]
- F354A (affinity to phosphatidylserine similar to wild-type); Bos taurus [Vestergaard 2014]
- F511L (the mutant has a specific activity that is 35% that of wild type Drs2); Saccharomyces cerevisiae [Baldridge 2012]
- F511Y (the mutant retains wild type activity, the substitution in Drs2 specifically abrogates phosphatidylserine recognition by this flippase causing phosphatidylserine exposure on the outer leaflet of the plasma membrane without disrupting phospatidylethanolamine asymmetry); Saccharomyces cerevisiae [Baldridge 2012]
- F79A (the mutation causes a considerable reduction in enzyme activity); Leishmania sp. [Perandres-Lopez 2018]
- F88A (tendency for inhibition at high substrate concentration); Bos taurus [Vestergaard 2014]
- G308V (Atp8b1 protein is virtually undetectable in G308V mouse liver, the G308V substitution results in an instable protein that cannot exit the endoplasmic reticulum and is broken down by the proteasome); Mus musculus [Folmer 2009]
- I115A (biphasic phosphatidylserine concentration dependence with inhibition at the highest concentration); Bos taurus [Vestergaard 2014]
- I1235F (mutation increases the overall activity of Dnf1 for all substrates and causes partial loss of specificity for glycerophospholipid); Saccharomyces cerevisiae [Baldridge 2013]
- I305A (the mutant shows about 50% of wild type activity. The mutation leads to reduced glycosylation of the accessory subunit CDC50A); Bos taurus [Vestergaard 2015]
- I362A (increase in the apparent affinity for phosphatidylserine); Bos taurus [Vestergaard 2014]
- I362A (the mutant shows about 45% of wild type activity); Bos taurus [Vestergaard 2015]
- I364A (80% of wild-type activity); Bos taurus [Vestergaard 2014]
- I364E (3-5fold reduction in affinity for phosphatidylserine); Bos taurus [Vestergaard 2014]
- I364F (3-5fold reduction in affinity for phosphatidylserine); Bos taurus [Vestergaard 2014]
- I364M (3-5fold reduction in affinity for phosphatidylserine); Bos taurus [Vestergaard 2014]
- I364Q (activation phase is followed by an inhibition phase at high phosphatidylserine concentration); Bos taurus [Vestergaard 2014]
- I364S (30% of wild-type activity); Bos taurus [Vestergaard 2014]
- I376M (missense mutation identified in a patient with cerebellar ataxia, mental retardation and dysequilibrium syndrome. The mutation lies in a highly conserved C-terminal transmembrane region of E1 E2 ATPase domain); Homo sapiens [Onat 2013]
- I615M (the mutant shows about wild type activity); Saccharomyces cerevisiae [Roland 2016b]
- I615S (the mutation significantly increases sphingomyelin and phosphatidylserine transport compared to the wild type enzyme); Saccharomyces cerevisiae [Roland 2016b]
- I615T (the mutant shows about wild type activity); Saccharomyces cerevisiae [Roland 2016b]
- K1075M (site-directed mutagenesis in the Walker A motif results in an inactive mutant); Homo sapiens [Morita 2007]
- K374A (affinity to phosphatidylserine similar to wild-type); Bos taurus [Vestergaard 2014]
- K435M (site-directed mutagenesis in the Walker A motif results in an inactive mutant); Homo sapiens [Morita 2007]
- L112A (mutation does not appreciably affect Vmax, the apparent affinities for the substrates, or the phosphorylation rate); Bos taurus [Vestergaard 2014]
- L242S (the mutant shows reduced activity with phosphatidylcholine and wild type activity with sphingomyelin); Saccharomyces cerevisiae [Roland 2016b]
- L306A (the mutant shows about 60% of wild type activity); Bos taurus [Vestergaard 2015]
- L361A (affinity to phosphatidylserine similar to wild-type); Bos taurus [Vestergaard 2014]
- L361A (the mutant shows about 15% of wild type activity. The mutation leads to reduced glycosylation of the accessory subunit CDC50A); Bos taurus [Vestergaard 2015]
- L366A (the mutant shows about 40% of wild type activity. The mutation leads to reduced glycosylation of the accessory subunit CDC50A); Bos taurus [Vestergaard 2015]
- L367A (significant reduction in affinity to phosphatidylserine); Bos taurus [Vestergaard 2014]
- L367A (the mutant shows about 60% of wild type activity); Bos taurus [Vestergaard 2015]
- L367F (the mutant shows about 10% of wild type activity); Bos taurus [Vestergaard 2015]
- L367P (the mutant shows about 55% of wild type activity); Bos taurus [Vestergaard 2015]
- L367Y (the mutant shows about 40% of wild type activity); Bos taurus [Vestergaard 2015]
- N220C (the mutant shows wild type activity with phosphatidylcholine and increased activity with sphingomyelin); Saccharomyces cerevisiae [Roland 2016b]
- N220S (the mutant shows reduced activity with phosphatidylcholine and increased activity with sphingomyelin compared to the wild type enzyme); Saccharomyces cerevisiae [Roland 2016b]
- N220S/L242S (the mutant shows reduced activity with phosphatidylcholine and increased activity with sphingomyelin compared to the wild type enzyme); Saccharomyces cerevisiae [Roland 2016b]
- N220T (the mutant shows increased activity with phosphatidylcholine and increased activity with sphingomyelin compared to the wild type enzyme); Saccharomyces cerevisiae [Roland 2016b]
- N359A (dramatic reduction of Vmax to 9-11% of wild-type); Bos taurus [Vestergaard 2014]
- N360A (increase in the apparent affinity for phosphatidylserine); Bos taurus [Vestergaard 2014]
- N550S (the mutant shows reduced activity with phosphatidylcholine, increased activity with phosphatidylserine, and increased activity with sphingomyelin compared to the wild type enzyme); Saccharomyces cerevisiae [Roland 2016b]
- N58A (the mutation causes a considerable reduction in enzyme activity); Leishmania sp. [Perandres-Lopez 2018]
- P363A (complete loss of activity); Bos taurus [Vestergaard 2014]
- S1138A (the mutant shows reduced activity compared to the wild type enzyme); Bos taurus [Chalat 2017]
- S1138D (the mutant shows slightly reduced activity compared to the wild type enzyme); Bos taurus [Chalat 2017]
- S365A (significant reduction in affinity to phosphatidylserine); Bos taurus [Vestergaard 2014]
- T254A (the mutant shows reduced activity with phosphatidylcholine, increased activity with phosphatidylserine, and increased activity with sphingomyelin compared to the wild type enzyme); Saccharomyces cerevisiae [Roland 2016b]
- T369A (increase in the apparent affinity for phosphatidylserine); Bos taurus [Vestergaard 2014]
- V906A (pronounced inhibition at high phosphatidylethanol concentration with only a slight inhibition at high phosphatidylserine concentration); Bos taurus [Vestergaard 2014]
- Y358A (affinity to phosphatidylserine similar to wild-type); Bos taurus [Vestergaard 2014]
- Y618F (acquisition of the phosphatidylserine substrate maps to a Tyr618Phe substitution in transmembrane segment 4 of Dnf1. The rate of 7-nitrobenz-2oxa-1,3-diazol-4-yl phospholipid uptake by Dnf1 Y618F is comparable to wild type Dnf1); Saccharomyces cerevisiae [Baldridge 2012]
- Y65A (the mutation causes a considerable reduction in enzyme activity); Leishmania sp. [Perandres-Lopez 2018]
- Y869A (the mutant shows about 45% of wild type activity); Bos taurus [Vestergaard 2015]
- Y878A (the mutant shows about 25% of wild type activity. The mutation leads to reduced glycosylation of the accessory subunit CDC50A); Bos taurus [Vestergaard 2015]

Subunits:
- the C-tail is essential for Drs2p function in protein transport bearing the functionally required NPFXD motifs, Drs2p and Drf1p both contain an N-terminally located NPFXD motif, located in the cytoplasmic tail in Drf1p, importnat for activity, overview; Saccharomyces cerevisiae [Liu 2007]
- the homologous proteins Cdc50p, Lem3p, and Crf1p are potential noncatalytic subunits of Drs2p, Dnf1p and Dnf2p, and Dnf3p, respectively, Cdc50 family proteins form complexes with Drs2 family proteins, overview; Saccharomyces cerevisiae [Furuta 2007]
- x * 110000, SDS-PAGE; Homo sapiens [Daleke 2000, Auland 1994b]
- x * 120000, SDS-PAGE; Bos taurus, Arabidopsis thaliana, Mus musculus [Chalat 2017, Botella 2016, Wang 2018]
- x * 120000, recombinant His-tagged Atp8a1, SDS-PAGE; Mus musculus [Paterson 2006]
- x * 132000, about, recombinant enzyme, SDS-PAGE; Homo sapiens [Coleman 2009]
- x * 132000, recombinant enzyme, SDS-PAGE; Bos taurus [Coleman 2009]
- x * 140000, recombinant ABCB4, SDS-PAGE; Homo sapiens [Morita 2007]
- x * 37000, PLSCR1; Mus musculus, Homo sapiens [Sahu 2007]
- x * 37000, scramblase; Homo sapiens [Devaux 2006]
- heterodimer; Homo sapiens, Saccharomyces cerevisiae, Arabidopsis thaliana, Caenorhabditis elegans [Sebastian 2012]
- homodimer (2 * 65000, SDS-PAGE); Escherichia coli [Eckford 2010]

Molecular weight:
- 110000 Da (x * 110000, SDS-PAGE); Homo sapiens [Daleke 2000, Auland 1994b]
- 115000 Da; Homo sapiens [Zachowski 1989]
- 120000 Da (x * 120000, recombinant His-tagged Atp8a1, SDS-PAGE); Mus musculus [Paterson 2006]
- 132000 Da (x * 132000, about, recombinant enzyme, SDS-PAGE); Homo sapiens [Coleman 2009]
- 132000 Da (x * 132000, recombinant enzyme, SDS-PAGE); Bos taurus [Coleman 2009]
- 140000 Da (x * 140000, recombinant ABCB4, SDS-PAGE); Homo sapiens [Morita 2007]
- 160000 Da (SDS-PAGE); Mus musculus [Gong 2009]
- 170000 Da (SDS-PAGE); Homo sapiens [Barta 2008]
- 37000 Da (x * 37000, PLSCR1); Mus musculus, Homo sapiens [Sahu 2007]
- 37000 Da (x * 37000, scramblase); Homo sapiens [Devaux 2006]
- 65000 Da (2 * 65000, SDS-PAGE); Escherichia coli [Eckford 2010]

pH optimum:
- 7 (assay at); Rattus norvegicus [Krijnen 2010]
- 7-8.5; Escherichia coli [Doerrler 2002]
- 7-9 (with substrate phosphatidylserine); Bos taurus [Coleman 2009]
- 7.2 (assay at); Rattus norvegicus [Fuchs 1997]
- 7.3 (assay at); Homo sapiens [Zachowski 1989]
- 7.4 (assay at); Bos taurus, Homo sapiens [Hessel 2000, Verhoeven 2006, Smriti 2007, Liu 2008a, Razmara 2007, Regev 2007, Morita 2007, Leung 2007]
- 7.5 (assay at); Rattus norvegicus, Homo sapiens, Bacillus subtilis [Chang 2004, Wolfs 2005, Hrafnsdottir 2000, Camberg 2005, Vishwakarma 2005, Tyurina 2007, Coleman 2009]
- 8 (with substrate phosphatidylethanolamine); Bos taurus [Coleman 2009]

Temperature optimum:
- 22 °C (assay at); Rattus norvegicus [Chang 2004]
- 23 °C (assay at); Rattus norvegicus [Vishwakarma 2005]
- 23 °C (flippase assay at); Homo sapiens, Bos taurus [Coleman 2009]
- 25 °C (assay at); Bos taurus, Saccharomyces cerevisiae [Hessel 2000, Alder-Baerens 2006]
- 35 °C (assay at); Bacillus subtilis [Hrafnsdottir 2000]
- 37 °C (ATPase assay at); Homo sapiens, Bos taurus [Coleman 2009]
- 37 °C (assay at); Rattus norvegicus, Homo sapiens [Fuchs 1997, Wolfs 2005, Camberg 2005, Verhoeven 2006, Smriti 2007, Liu 2008a, Razmara 2007, Regev 2007, Morita 2007, Tyurina 2007, Leung 2007, Krijnen 2010, Zachowski 1989]

References:
[Daleke 2000] Daleke, D.L.; Lyles, J.V. Identification and purification of aminophospholipid flippases (2000), Biochim. Biophys. Acta, 1486, 108-127.
[Auland 1994b] Auland, M.E.; Roufogalis, B.D.; Devaux, P.F.; Zachowski, A. Reconstitution of ATP-dependent aminophospholipid translocation in proteoliposomes (1994), Proc. Natl. Acad. Sci. USA, 91, 10938-10942.
[Doerrler 2002] Doerrler, W.T.; Raetz, C.R. ATPase activity of the MsbA lipid flippase of Escherichia coli (2002), J. Biol. Chem., 277, 36697-36705.
[Fuchs 1997] Fuchs, M.; Carey, M.C.; Cohen, D.E. Evidence for an ATP-independent long-chain phosphatidylcholine translocator in hepatocyte membranes (1997), Am. J. Physiol. Gastrointest. Liver Physiol., 273, 1312-1319.
[Noji 2006] Noji, T.; Yamamoto, T.; Saito, K.; Fujimura-Kamada, K.; Kondo, S.; Tanaka, K. Mutational analysis of the Lem3p-Dnf1p putative phospholipid-translocating P-type ATPase reveals novel regulatory roles for Lem3p and a carboxyl-terminal region of Dnf1p independent of the phospholipid-translocating activity of Dnf1p in yeast (2006), Biochem. Biophys. Res. Commun., 344, 323-331.
[Chang 2004] Chang, Q.L.; Gummadi, S.N.; Menon, A.K. Chemical modification identifies two populations of glycerophospholipid flippase in rat liver ER (2004), Biochemistry, 43, 10710-10718.
[Wolfs 2005] Wolfs, J.L.; Comfurius, P.; Rasmussen, J.T.; Keuren, J.F.; Lindhout, T.; Zwaal, R.F.; Bevers, E.M. Activated scramblase and inhibited aminophospholipid translocase cause phosphatidylserine exposure in a distinct platelet fraction (2005), Cell. Mol. Life Sci., 62, 1514-1525.
[Devaux 2006] Devaux, P.F.; Lopez-MOntero, I.; Bryde, S. Proteins involved in lipid translocation in eukaryotic cells (2006), Chem. Phys. Lipids, 141, 119-132.
[Hessel 2000] Hessel, E.; Herrmann, A.; Müller, P.; Schmetkamp, P.P.M.; Hofmann, K.P. The transbilayer distribution of phospholipids in disc membranes is a dynamic equilibrium. Evidence for rapid flip and flop movement (2000), Eur. J. Biochem., 267, 1473-1483.
[Hrafnsdottir 2000] Hrafnsdottir, S.; Menon, A.K. Reconstitution and partial characterization of phospholipid flippase activity from detergent extracts of the Bacillus subtilis cell membrane (2000), J. Bacteriol., 182, 4198-4206.
[Camberg 2005] Camberg, J.L.; Sandkvist, M. Molecular analysis of the Vibrio cholerae type II secretion ATPase EpsE (2005), J. Bacteriol., 187, 249-256.
[Vishwakarma 2005] Vishwakarma, R.A.; Vehring, S.; Mehta, A.; Sinha, A.; Pomorski, T.; Herrmann, A.; Menon, A.K. New fluorescent probes reveal that flippase-mediated flip-flop of phosphatidylinositol across the endoplasmic reticulum membrane does not depend on the stereochemistry of the lipid (2005), Org. Biomol. Chem., 3, 1275-1283.
[Verhoeven 2006] Verhoeven, A.J.; Hilarius, P.M.; Dekkers, D.W.; Lagerberg, J.W.; de Korte, D. Prolonged storage of red blood cells affects aminophospholipid translocase activity (2006), Vox Sang., 91, 244-251.
[Sahu 2007] Sahu, S.K.; Gummadi, S.N.; Manoj, N.; Aradhyam, G.K. Phospholipid scramblases: an overview (2007), Arch. Biochem. Biophys., 462, 103-114.
[Paterson 2006] Paterson, J.K.; Renkema, K.; Burden, L.; Halleck, M.S.; Schlegel, R.A.; Williamson, P.; Daleke, D.L. Lipid specific activation of the murine P4-ATPase Atp8a1 (ATPase II) (2006), Biochemistry, 45, 5367-5376.
[Smriti 2007] Smriti, T.; Nemergut, E.C.; Daleke, D.L. ATP-dependent transport of phosphatidylserine analogues in human erythrocytes (2007), Biochemistry, 46, 2249-2259.
[Liu 2008a] Liu, J.; Epand, R.F.; Durrant, D.; Grossman, D.; Chi, N.W.; Epand, R.M.; Lee, R.M. Role of phospholipid scramblase 3 in the regulation of tumor necrosis factor-alpha-induced apoptosis (2008), Biochemistry, 47, 4518-4529.
[Razmara 2007] Razmara, M.; Hu, H.; Masquelier, M.; Li, N. Glycoprotein IIb/IIIa blockade inhibits platelet aminophospholipid exposure by potentiating translocase and attenuating scramblase activity (2007), Cell. Mol. Life Sci., 64, 999-1008.
[Zuellig 2007] Zuellig, S.; Neukomm, L.J.; Jovanovic, M.; Charette, S.J.; Lyssenko, N.N.; Halleck, M.S.; Reutelingsperger, C.P.; Schlegel, R.A.; Hengartner, M.O. Aminophospholipid translocase TAT-1 promotes phosphatidylserine exposure during C. elegans apoptosis (2007), Curr. Biol., 17, 994-999.
[Regev 2007] Regev, R.; Katzir, H.; Yeheskely-Hayon, D.; Eytan, G.D. Modulation of P-glycoprotein-mediated multidrug resistance by acceleration of passive drug permeation across the plasma membrane (2007), FEBS J., 274, 6204-6214.
[Morita 2007] Morita, S.Y.; Kobayashi, A.; Takanezawa, Y.; Kioka, N.; Handa, T.; Arai, H.; Matsuo, M.; Ueda, K. Bile salt-dependent efflux of cellular phospholipids mediated by ATP binding cassette protein B4 (2007), Hepatology, 46, 188-199.
[Tyurina 2007] Tyurina, Y.Y.; Basova, L.V.; Konduru, N.V.; Tyurin, V.A.; Potapovich, A.I.; Cai, P.; Bayir, H.; Stoyanovsky, D.; Pitt, B.R.; Shvedova, A.A.; Fadeel, B.; Kagan, V.E. Nitrosative stress inhibits the aminophospholipid translocase resulting in phosphatidylserine externalization and macrophage engulfment: implications for the resolution of inflammation (2007), J. Biol. Chem., 282, 8498-8509.
[Leung 2007] Leung, R.; Gwozdz, A.M.; Wang, H.; Bang, K.W.; Packham, M.A.; Freedman, J.; Rand, M.L. Persistence of procoagulant surface expression on activated human platelets: involvement of apoptosis and aminophospholipid translocase activity (2007), J. Thromb. Haemost., 5, 560-570.
[Alder-Baerens 2006] Alder-Baerens, N.; Lisman, Q.; Luong, L.; Pomorski, T.; Holthuis, J.C. Loss of P4 ATPases Drs2p and Dnf3p disrupts aminophospholipid transport and asymmetry in yeast post-Golgi secretory vesicles (2006), Mol. Biol. Cell, 17, 1632-1642.
[Furuta 2007] Furuta, N.; Fujimura-Kamada, K.; Saito, K.; Yamamoto, T.; Tanaka, K. Endocytic recycling in yeast is regulated by putative phospholipid translocases and the Ypt31p/32p-Rcy1p pathway (2007), Mol. Biol. Cell, 18, 295-312.
[Liu 2007] Liu, K.; Hua, Z.; Nepute, J.A.; Graham, T.R. Yeast P4-ATPases Drs2p and Dnf1p are essential cargos of the NPFXD/Sla1p endocytic pathway (2007), Mol. Biol. Cell, 18, 487-500.
[Liu 2008b] Liu, K.; Surendhran, K.; Nothwehr, S.F.; Graham, T.R. P4-ATPase requirement for AP-1/clathrin function in protein transport from the trans-Golgi network and early endosomes (2008), Mol. Biol. Cell, 19, 3525-3535.
[Wang 2007] Wang, X.; Wang, J.; Gengyo-Ando, K.; Gu, L.; Sun, C.L.; Yang, C.; Shi, Y.; Kobayashi, T.; Shi, Y.; Mitani, S.; Xie, X.S.; Xue, D. C. elegans mitochondrial factor WAH-1 promotes phosphatidylserine externalization in apoptotic cells through phospholipid scramblase SCRM-1 (2007), Nat. Cell Biol., 9, 541-549.
[Chen 2006] Chen, S.; Wang, J.; Muthusamy, B.; Liu, K.; Zare, S.; Andersen, R.J.; Graham, T.R. Roles for the Drs2p-Cdc50p complex in protein transport and phosphatidylserine asymmetry of the yeast plasma membrane (2006), Traffic, 7, 1503-1517.
[Folmer 2009] Folmer, D.E.; Elferink, R.P.; Paulusma, C.C. P4 ATPases - Lipid flippases and their role in disease (2009), Biochim. Biophys. Acta, 1791, 628-635.
[Barta 2008] Barta, C.A.; Sachs-Barrable, K.; Feng, F.; Wasan, K.M. Effects of monoglycerides on P-glycoprotein: modulation of the activity and expression in Caco-2 cell monolayers (2008), Mol. Pharm., 5, 863-875.
[Gong 2009] Gong, E.Y.; Park, E.; Lee, H.J.; Lee, K. Expression of Atp8b3 in murine testis and its characterization as a testis specific P-type ATPase (2009), Reproduction, 137, 345-351.
[Eckford 2010] Eckford, P.D.; Sharom, F.J. The reconstituted Escherichia coli MsbA protein displays lipid flippase activity (2010), Biochem. J., 429, 195-203.
[Coleman 2009] Coleman, J.A.; Kwok, M.C.; Molday, R.S. Localization, purification, and functional reconstitution of the P4-ATPase Atp8a2, a phosphatidylserine flippase in photoreceptor disc membranes (2009), J. Biol. Chem., 284, 32670-32679.
[Krijnen 2010] Krijnen, P.A.; Sipkens, J.A.; Molling, J.W.; Rauwerda, J.A.; Stehouwer, C.D.; Muller, A.; Paulus, W.J.; van Nieuw Amerongen, G.P.; Hack, C.E.; Verhoeven, A.J.; van Hinsbergh, V.W.; Niessen, H.W. Inhibition of Rho-ROCK signaling induces apoptotic and non-apoptotic PS exposure in cardiomyocytes via inhibition of flippase (2010), J. Mol. Cell. Cardiol., 49, 781-790.
[Zhang 2009] Zhang, X.; Oppenheimer, D.G. IRREGULAR TRICHOME BRANCH 2 (ITB2) encodes a putative aminophospholipid translocase that regulates trichome branch elongation in Arabidopsis (2009), Plant J., 60, 195-206.
[Sebastian 2012] Sebastian, T.T.; Baldridge, R.D.; Xu, P.; Graham, T.R. Phospholipid flippases: Building asymmetric membranes and transport vesicles (2012), Biochim. Biophys. Acta, 1821, 1068-1077.
[Takatsu 2011] Takatsu, H.; Baba, K.; Shima, T.; Umino, H.; Kato, U.; Umeda, M.; Nakayama, K.; Shin, H.W. ATP9B, a P4-ATPase (a putative aminophospholipid translocase), localizes to the trans-Golgi network in a CDC50 protein-independent manner (2011), J. Biol. Chem., 286, 38159-38167.
[Baldridge 2012] Baldridge, R.D.; Graham, T.R. Identification of residues defining phospholipid flippase substrate specificity of type IV P-type ATPases (2012), Proc. Natl. Acad. Sci. USA, 109, E290-E298.
[Onat 2013] Onat, O.E.; Gulsuner, S.; Bilguvar, K.; Nazli Basak, A.; Topaloglu, H.; Tan, M.; Tan, U.; Gunel, M.; Ozcelik, T. Missense mutation in the ATPase, aminophospholipid transporter protein ATP8A2 is associated with cerebellar atrophy and quadrupedal locomotion (2013), Eur. J. Hum. Genet., 21, 281-285.
[Baldridge 2013] Baldridge, R.D.; Graham, T.R. Two-gate mechanism for phospholipid selection and transport by type IV P-type ATPases (2013), Proc. Natl. Acad. Sci. USA, 110, E358-E367.
[Vestergaard 2014] Vestergaard, A.L.; Coleman, J.A.; Lemmin, T.; Mikkelsen, S.A.; Molday, L.L.; Vilsen, B.; Molday, R.S.; Dal Peraro, M.; Andersen, J.P. Critical roles of isoleucine-364 and adjacent residues in a hydrophobic gate control of phospholipid transport by the mammalian P4-ATPase ATP8A2 (2014), Proc. Natl. Acad. Sci. USA, 111, E1334-E1343.
[Perandres-Lopez 2018] Perandres-Lopez, R.; Sanchez-Canete, M.P.; Gamarro, F.; Castanys, S. Functional role of highly conserved residues of the N-terminal tail and first transmembrane segment of a P4-ATPase (2018), Biochem. J., 475, 887-899 .
[Takada 2018] Takada, N.; Naito, T.; Inoue, T.; Nakayama, K.; Takatsu, H.; Shin, H.W. Phospholipid-flipping activity of P4-ATPase drives membrane curvature (2018), EMBO J., 37, pii: e97705 .
[Vestergaard 2015] Vestergaard, A.L.; Mikkelsen, S.A.; Coleman, J.A.; Molday, R.S.; Vilsen, B.; Andersen, J.P. Specific mutations in mammalian P4-ATPase ATP8A2 catalytic subunit entail differential glycosylation of the accessory CDC50A subunit (2015), FEBS Lett., 589, 3908-3914 .
[Chalat 2017] Chalat, M.; Moleschi, K.; Molday, R.S. C-terminus of the P4-ATPase ATP8A2 functions in protein folding and regulation of phospholipid flippase activity (2017), Mol. Biol. Cell, 28, 452-462 .
[Botella 2016] Botella, C.; Sautron, E.; Boudiere, L.; Michaud, M.; Dubots, E.; Yamaryo-Botte, Y.; Albrieux, C.; Marechal, E.; Block, M.A.; Jouhet, J. ALA10, a phospholipid flippase, controls FAD2/FAD3 desaturation of phosphatidylcholine in the ER and affects chloroplast lipid composition in Arabidopsis thaliana (2016), Plant Physiol., 170, 1300-1314 .
[Roland 2016b] Roland, B.P.; Graham, T.R. Directed evolution of a sphingomyelin flippase reveals mechanism of substrate backbone discrimination by a P4-ATPase (2016), Proc. Natl. Acad. Sci. USA, 113, E4460-E4466 .
[Wang 2018] Wang, J.; Molday, L.L.; Hii, T.; Coleman, J.A.; Wen, T.; Andersen, J.P.; Molday, R.S. Proteomic analysis and functional characterization of P4-ATPase phospholipid flippases from murine tissues (2018), Sci. Rep., 8, 10795 .
[Zachowski 1989] Zachowski, A.; Henry, J.P.; Devaux, P.F. Control of transmembrane lipid asymmetry in chromaffin granules by an ATP-dependent protein (1989), Nature, 340, 75-76 .